Organism: Staphylococcus carnosus subsp. carnosus TM300
Source: RegPrecise 3
Regulator type: RNA regulatory element
Size: 7 genes in 1 operons
Method: comparative genomics reconstruction; positions are relative to the first gene's start codon

Regulated operons:
- trpE-trpG-trpD-trpC-trpF-trpB-trpA. Element: ATGAGATAAAATGAA... at -227 (score 74.7). Genes: trpE (Sca_1012): Anthranilate synthase, aminase component (EC 4.1.3.27) # TrpAa; trpG (Sca_1013): Anthranilate synthase, amidotransferase component (EC 4.1.3.27) # TrpAb; trpD (Sca_1014): Anthranilate phosphoribosyltransferase (EC 2.4.2.18); trpC (Sca_1015): Indole-3-glycerol phosphate synthase (EC 4.1.1.48); trpF (Sca_1016): Phosphoribosylanthranilate isomerase (EC 5.3.1.24); trpB (Sca_1017): Tryptophan synthase beta chain (EC 4.2.1.20); trpA (Sca_1018): Tryptophan synthase alpha chain (EC 4.2.1.20).

Regulon: T-box(Trp) regulon
Biological process: Amino acid metabolism
Effector: Trp-tRNA
Regulator family: RF00230
Regulog: T-box(Trp) - Staphylococcaceae
